MNXR130129: streptopain

Reaction: 2-Aminobenzoyl-DTTYA + GTA-3-nitrotyrosine = 2-Aminobenzoyl-DTTYAGTA-3-nitrotyrosine + H2O
Not balanced or not checked.
EC numbers: 3.4.22.10 (streptopain)

The same reaction in each source database:
- SABIO-RK 10892: H2O + 2-Aminobenzoyl-DTTYAGTA-3-nitrotyrosine = 2-Aminobenzoyl-DTTYA + GTA-3-nitrotyrosine
